Reaction: L-gamma-Glutamyl-L-alpha-aminobutyrate + glycine + ATP = ADP + ophthalmate + phosphate
Not balanced or not checked.

The same reaction in each source database:
- SABIO-RK: ATP + Glycine + L-gamma-Glutamyl-L-alpha-aminobutyrate = ADP + Phosphate + Ophthalmic acid

Names: glutathione synthase
EC numbers: 6.3.2.3 (glutathione synthase)
Source identifiers: SABIO-RK 10482
MetaNetX MNXR129757
